2-octaprenyl-6-methoxyphenol hydroxylase (ubiH, PA5223)

Organism: Pseudomonas aeruginosa PAO1
General function: Involved in oxidoreductase activity
Specific function: Oxygenase that introduces the hydroxyl group at carbon four of 2-octaprenyl-6-methoxyphenol resulting in the formation of 2-octaprenyl-6-methoxy-1,4-benzoquinone

Pathways:
Ubiquinone and other terpenoid-quinone biosynthesis (pae00130)

Reactions:
2-Polyprenyl-6-methoxyphenol + Oxygen <=> 2-Polyprenyl-6-methoxy-1,4-benzoquinone + Water

Metabolites:
2-methoxy-6-(all-trans-octaprenyl)phenol; 2-Octaprenyl-6-methoxy-1,4-benzoquinol; 2-Octaprenyl-6-methoxyphenol; Hydrogen ion; NADP; NADPH; Oxygen; Water

Gene Ontology:
Function: adenyl nucleotide binding; binding; catalytic activity; FAD or FADH2 binding; monooxygenase activity; nucleoside binding; oxidoreductase activity; oxidoreductase activity, acting on paired donors, with incorporation or reduction of molecular oxygen, NADH or NADPH as one donor, and incorporation of one atom of oxygen; purine nucleoside binding
Process: cellular metabolic process; coenzyme metabolic process; cofactor metabolic process; metabolic process; oxidation reduction; oxidoreduction coenzyme metabolic process; ubiquinone biosynthetic process; ubiquinone metabolic process